Organism: Escherichia coli K-12 MG1655
Source: EcoCyc 27.1

Reaction steps:
1. (R)-4'-phosphopantothenate + L-cysteine + CTP => H+ + diphosphate + CMP + R-4'-phosphopantothenoyl-L-cysteine (EC 6.3.2.5)
   enzyme: phosphopantothenoylcysteine synthetase, encoded by dfp (b3639); cofactors: Mg2+; inhibited by (R)-4'-phosphopantothenate; Km (R)-4'-phosphopantothenate 290 µM, L-cysteine 240 µM; kcat (R)-4'-phosphopantothenate 53 /s; evidence: experimental, PMID 11278255, 12140293, 14686929
2. H+ + R-4'-phosphopantothenoyl-L-cysteine => 4'-phosphopantetheine + CO2 (EC 4.1.1.36)
   enzyme: 4'-phosphopantothenoylcysteine decarboxylase, encoded by dfp (b3639); cofactors: FMN; Km R-4'-phosphopantothenoyl-L-cysteine 780 µM; kcat R-4'-phosphopantothenoyl-L-cysteine 0.833333 /s; evidence: experimental, PMID 10922366, 11278255, 11427085. Note: Enzyme from E. coli B: [PMID 3307915]
3. H+ + 4'-phosphopantetheine + ATP => 3'-dephospho-CoA + diphosphate (EC 2.7.7.3)
   enzyme: pantetheine-phosphate adenylyltransferase, encoded by coaD (b3634); cofactors: Mg2+; inhibited by coenzyme A (competitive); Km ATP 220 µM, 3'-dephospho-CoA 17 µM, diphosphate 230 µM, 4'-phosphopantetheine 4.7 µM, 3'-dephospho-CoA 7 µM; kcat diphosphate 1.4 /s, ATP 1.59 /s, 4'-phosphopantetheine 1.37 /s, 3'-dephospho-CoA 3.3 /s; evidence: experimental, PMID 10480925, 12750020, 17873050. Note: Although enzyme assays have been performed in both the forward and reverse direction [PMID 10480925, 17873050], the removal of PPi by pyrophospatase in vivo will strongly favor the forward direction. The equilibrium constant in vitro is between 1.25 and 1.95, favoring the forward direction [PMID 17873050].
4. 3'-dephospho-CoA + ATP => H+ + coenzyme A + ADP (EC 2.7.1.24)
   enzyme: dephospho-CoA kinase, encoded by coaE (b0103); Km ATP 140 µM, 3'-dephospho-CoA 740 µM; evidence: experimental, PMID 11292795

Genes (3): dfp, coaD, coaE

This is the pathway coenzyme A biosynthesis I (bacteria)

Identifier: COA-PWY
Synonyms: CoA biosynthesis
Pathway class: Coenzyme A Biosynthesis
Part of: superpathway of coenzyme A biosynthesis I (bacteria)
Linked pathways: (R)-4'-phosphopantothenate -> phosphopantothenate biosynthesis I; (R)-pantothenate -> phosphopantothenate biosynthesis I -> pantothenate:Na+ symporter
Evidence: experimental
References: PMID 18173393, 2824448

Summary:
General Background

Coenzyme A (CoA) is an essential and ubiquitous cofactor occurring in bacteria, fungi, plants and animals. It is utilized both as a source of the phosphopantetheine moiety of certain proteins and as a carrier in a large number of reactions central to intermediary metabolism. CoA is the acyl carrier required for reactions in both biosynthetic and degradative pathways, forming derivatives that are key intermediates in energy metabolism.

The biosynthesis of CoA was recognized as a target for antibacterial drug discovery. Interest in the human pathway was sparked by the association of a neurodegenerative disorder with mutations in pantothenate kinase.

About This Pathway

Pantothenate is the starting compound for the biosynthesis of CoA. E. coli can synthesize pantothenate via the phosphopantothenate biosynthesis I pathway or import it from the medium via the PanF sodium/pantothenate SSS transporter. Five enzymatic steps then convert pantothenate to CoA. 

Pantothenate kinase first phosphorylates pantothenate to 4'-phosphopantothenate; the enzyme is feedback inhibited by CoA itself, accounting for the primary regulatory mechanism of CoA biosynthesis. The addition of cysteine, resulting in the formation of (R)-4'-phospho-N-pantothenoylcysteine (PPC), and the subsequent decarboxylation of PPC to 4'-phosphopantetheine, are catalyzed by a bifunctional enzyme. The enzymatic activities can be separated, and indeed exist as two separately encoded enzymes in other organisms. Phosphopantetheine adenylyltransferase and dephospho-CoA kinase finally convert 4'-phosphopantetheine to CoA.

All enzymes of this pathway are essential for growth of E. coli.

Reviews: [PMID 15893380], Leonardi, R. and Jackowski, S., Biosynthesis of Pantothenic Acid and Coenzyme A, Module 3.6.3.4
